Possible Homo sapiens genes, matched automatically to the figure's text: PHGDH, MTHFD1, SHMT1, CD2, SHMT2, GLDC, MTHFD1L, MTHFD2L, MTHFD2

Caption: Activation of Ser/Gly synthesis from glucose, their efficient incorporation into purines, and reverse flux of the Ser–Gly one-carbon pathway underlie preference for glucose as substrate for purine synthesis in lung cancer tissues ex vivo. The three schemes depict our key findings on the metabolism of exogenous glucose (a), Ser (b), and Gly (c) into purines in CA lung tissues. These were modified from the mammalian cell literature (, , ). a, 1) net [13C3]glucose (Glc) uptake, enhanced conversion to [13C]Ser/[13C2]Gly in the cytoplasm (pool 1, light green square), and efficient incorporation (thick red arrow) into purine carbons (red circle) (e.g. adenine of ATP) via the action of cytoplasmic SHMT1 (route 1), MTHFD1 (route 2), and other enzymes (not shown) in the purine nucleotide synthesis pathway; 2) lack of cytoplasmic and mitochondrial exchange for [13C3]Ser/[13C2]Gly. b, 3) net uptake of exogenous D3-Ser into the cytoplasm (pool 2, peach square), which does not readily exchange with pool 1 but exchanges with the mitochondrial pool (lavender square) and interconverts with Gly and one-carbon metabolites (green double-headed arrow); 4) less access of D3-Ser-derived Gly and one carbon metabolites (peach square pools) to purine synthesis machinery (e.g. orange square purinosomes ()); 5) enhanced mitochondrial Gly to Ser fluxes (uneven green double-headed arrow) possibly driven by activation of SHMT2 and MTHFD2 (thick green double-headed arrow). b and c, 6) loss of D (or gain of H) in one carbon metabolites via mitochondrial MTHFD2/2L and cytoplasmic MTHFD1 exchange reactions (green double-headed arrow); 7) loss of D via direct incorporation of D-Gly into C5,6 of purines (thin arrow); 8) negligible incorporation of Gly-derived one carbon metabolites into purines (gray arrow). c, 9) net Gly efflux (uneven arrow); 9) less favored direct (route 1, thin blue arrow) (c) and indirect (route 2, not depicted) incorporation of [13C2]Gly into purines. PSAT1, phosphoserine aminotransferase; MTHFD1, cytoplasmic NADP+-dependent methylene tetrahydrofolate (CH2-THF) dehydrogenase/methylene THF; cyclohydrolase/formyl THF (CHO-THF) synthetase; MTHFD2, mitochondrial NAD+-dependent methylene THF dehydrogenase/methylene THF cyclohydrolase; MTHFD2L, mitochondrial NADP+-dependent methylene THF dehydrogenase; MTHFD1L, mitochondrial formyl THF synthetase; 3-PG, 3-phosphoglycerate; 3-POHPyr, 3-phosphohydroxypyruvate. Solid and dashed arrows: one- and multistep reactions, respectively.
Paper: De novo synthesis of serine and glycine fuels purine nucleotide biosynthesis in human lung cancer tissues. Teresa W. M. Fan, et al. J Biol Chem. 2019 Sep 6;294(36):13464-13477. PMC6737211, F5
Pathway figure: Activation of Ser/Gly synthesis from glucose, their efficient incorporation into purines, and reverse flux of the Ser–Gly one-carbon pathway underlie preference for glucose as substrate for purine synthesis in lung cancer tissues ex vivo
